Pathway: acetyl-CoA biosynthesis
Organism: Streptomyces coelicolor (strain ATCC BAA-471 / A3(2) / M145)

Class: Metabolic intermediate biosynthesis

Sub-pathway: acetyl-CoA from acetate
Step 1 of 2: Acetate kinase, gene ackA (SCO5424), UniProt Q9L298, EC 2.7.2.1
  acetate + ATP = acetyl phosphate + ADP [RHEA:11352]
  Cofactors: Mg(2+), Mn(2+)
  Location: Cytoplasm
  Evidence for the pathway: by sequence model
Step 2 of 2: Phosphate acetyltransferase, gene pta (SCO5425), UniProt Q8CJR5, EC 2.3.1.8
  acetyl-CoA + phosphate = acetyl phosphate + CoA [RHEA:19521]
  Location: Cytoplasm
